Automatic matches of the figure's words to Homo sapiens gene names (unchecked): PLTP, SRA1, LPL, CPT2, UBC, ATM, BID, PERP, PTEN
Automatic matches of the figure's words to Mus musculus gene names (unchecked): Pltp, Sra1, Lpl, Cpt2, Caf, Ad, Ubc, Atm, Bid, Perp, Tsp1, Pten

Caption: Pathway analysis showed functional networks identified between peritumoral (P) activated hepatic stellate cells (HSCs) and intratumoral myofibroblasts (T). Selected significant canonical pathways associated with PPAR signaling (a, P vs T upregulation) and P53 (b, P vs T downregulation) were shown, respectively. Yellow, orange and green marked nodes represented down-regulated genes, up-regulated genes and no significance, respectively.
Paper: Clinical significance and gene expression study of human hepatic stellate cells in HBV related-hepatocellular carcinoma. Rui Liao, et al. J Exp Clin Cancer Res. 2013;32(1):22-22. PMC3654985, F4
Pathway figure: Peritumoral (P) activated hepatic stellate cells (HSCs) and intratumoral myofibroblasts (T)
